glycerol 2-phosphate disodium salt (cpd30667) in ModelSEED biochemistry

Formed in:
- glycerol 2-phosphate disodium salt [inside] <=> glycerol 2-phosphate disodium salt [outside] (rxn39117)